A drug

Properties:
* Formula: C20H21F3N8O3S
* Exact mass: 510.1409
* Mol weight: 510.50

Efficacy:
* Antineoplastic, Focal adhesion kinase inhibitor

Targets:
* PTK2B

Pathways of the targets:
* Chemokine signaling pathway (hsa04062)
* Natural killer cell mediated cytotoxicity (hsa04650)
* Leukocyte transendothelial migration (hsa04670)
* GnRH signaling pathway (hsa04912)

Class:
* Antineoplastic
* DG01918  Tyrosine kinase inhibitor

This drug is Defactinib (USAN/INN).
KEGG drug D10618

Classification:
* Drug groups > Antineoplastic > DG01918  Tyrosine kinase inhibitor > DG01827  Defactinib
* Target-based classification of drugs > Protein kinases > Non-receptor tyrosine kinases > FAK family > PTK2B

Comment:
* Chemical structure group: DG01827
* Product (mixture): D13120<US>

Cross-references:
* CAS: 1073154-85-4
* PubChem: 254741579
* PDB-CCD: 7KD[PDBj]
